Decreased, Sodium reabsorption leads to Occurrence, Kidney toxicity
Key event relationship 831, AOP-Wiki
Upstream event: Decreased, Sodium reabsorption
Downstream event: Occurrence, Kidney toxicity

Taxa (evidence): Sprague-Dawley, human

Part of:
- Kidney dysfunction by decreased thyroid hormone (AOP 128)